Organism: Homo sapiens

Steps (the source gives no order):

Reaction 1: UACA binds apoptosome
Equation: Apoptosome + UACA => UACA:apoptosome
Location: cytosol
Uveal autoantigen with coiled coil domains and ankyrin repeats (UACA) is a regulatory molecule for stress-induced apoptosis. The human UACA event is inferred from the manually curated orthological Uaca event in mice.
Mouse Uaca (or nucling) is thought to interact with the Apaf1/pro-caspase-9 complex, thereby acting as a stabilizer for the apoptosome (Sakai T et al. 2004). Uaca was shown to induce apoptosis in mammalian cells (Sakai T et al. 2004). Cells prepared from Uaca-knockout mice were resistant to proapoptotic stress induced by UV irradiation, LPS ot TNFalpha (Sakai T et al. 2004; Kim SM et al. 2013). Moreover, Uaca-deficiency in mice was linked to the development of hepatic inflammation and hepatocellular carcinoma (HCC) (Sakai T et al. 2010). The findings in mouse disease model are in line with the data showing a significantly lower expression of UACA mRNAs and protein levels in human non-small cell lung carcinoma (NSCLC) cell lines and NSCLC tumours suggesting that the loss of UACA might contribute to tumor progression due to a reduction in the UACA-assisted
cell death (Moravcikova E et al. 2012).
The mechanism of the UACA proapoptotic activity remains unclear. Mouse Uaca, showing both cytoplasmic and perinuclear/nuclear localization, was suggested to translocate Apaf1-apoptosome to the nucleus after proapoptotic stress (Sakai T et al. 2004). Uaca also reduced expression of the NFkappaB-targeted genes by preventing the nuclear translocation of NFkappaB (Liu L et al. 2004).
Where:
  Apoptosome = any of APAF1:CYCS:ATP:CASP9(1-416)dimer, CYCSC:APAF1:CASP9
  APAF1:CYCS:ATP:CASP9(1-416)dimer = complex of 7 APAF1:CYCS, 2 CASP9(1-416) dimer
  APAF1:CYCS = complex of CYCS, APAF1
  CASP9(1-416) dimer = complex of 2 CASP9(1-416)
  CYCSC:APAF1:CASP9 = complex of 7 APAF1:CYCS, 2 Cleaved Caspase-9
  Cleaved Caspase-9 = complex of CASP9(331-416), CASP9 p35
  UACA:apoptosome = complex of Apoptosome, UACA
Evidence (PubMed): 14961764, 19637241, 22407486, 15271982, 23071121

Reaction 2: XIAP binds CASP9
Equation: CYCSC:APAF1:CASP9 + 2 XIAP => XIAP:apoptosome
Location: cytosol
Inhibitors (-): SMAC dimer
X‑linked inhibitor‑of‑apoptosis protein (XIAP) associates with the cleaved form of CASP9. It does not influence pro‑caspase‑9 auto‑processing but inhibits the activity of processed caspase‑9 and then the activation of effector caspases within the apoptosome complex (Srinivasula SM et al. 2001; Bratton SB et al. 2001). BIR3 domain of XIAP binds IAP binding motif (IBM) at the amino terminus on the small subunit of CASP9, which becomes exposed after proteolytic processing of procaspase‑9 at Asp315 (Srinivasula SM et al. 2001). Furthermore, the C‑terminal extremity of BIR3 binds the dimer interface of CASP9, interfering with CASP9 dimerization and hiding the catalytic residue (Srinivasula SM et al. 2001, Shiozaki EN et al. 2003).
Where:
  XIAP:apoptosome = complex of CYCSC:APAF1:CASP9, 2 XIAP
  SMAC dimer = complex of 2 DIABLO
Evidence (PubMed): 12620238, 11242052, 11230124
Follows, from another pathway: Cleavage of Procaspase‑9 to caspase‑9

Reaction 3: CARD8 binds CASP9(1-416)
Equation: CASP9(1-416) + CARD8 => CASP9:CARD
Location: cytosol
Caspase activating and recruitment domain 8 protein (CARD8, also known as TUCAN, CARDINAL) has been implicated as a regulator of several pro-inflammatory and apoptotic signaling pathways. The C-terminal CARD domain of CARD8 (TUCAN) binds procaspase-9 (CASP9(1-416)) and interferes with binding of APAF1 to procaspase-9 thus suppressing caspase activation induced by the APAF1:cytochrome c (CYCS) axis (Pathan N et al. 2001). The structural studies of CARD8 suggest that in addition to intermolecular CARD-CARD interactions, CARD domain may intramolecularly associate with the N-terminal function to find domain (FIIND) to regulate apoptotic and inflammatory signaling pathways (Jin T et al. 2013).
Several binding partners of CARD8 have been reported. CARD8 can interact physically via CARD domain with caspase-1 and negatively regulates caspase-1-dependent IL-1beta generation in the THP-1 monocytic cell line (Razmara M et al. 2002). The FIIND domain of CARD8 may inhibit NFkappaB activation, possibly through interaction with IKKgamma (Bouchier-Hayes L et al. 2001). FIIND may also bind the nucleotide-binding domain (NBD) domain of NOD2 and NLRP3 to regulate the immune response to bacterial infections (Kampen O et al. 2010).
High levels of CARD8 expression have been observed in several tumor cell lines and malignant specimens from human patients underlying its importance in regulating inflammatory and apoptotic pathways (Bouchier-Hayes L et al. 2001; Pathan N et al. 2001; Razmara M et al. 2002; Zhang H & Fu W 2002; Yamamoto M et al. 2005).
Where:
  CASP9:CARD = complex of CASP9(1-416), CARD8
Evidence (PubMed): 11551959, 23695559, 11956601, 11408476, 20385562, 11821383, 16204039

Reaction 4: APAF1:CYCS binds APIP
Equation: APIP + APAF1:ATP:CYCS heptamer:CASP9 => APAF1:CYCS:ATP:APIP
Location: cytosol
The APAF1 interacting protein (APIP) is an endogenous regulators of the apoptosome apparatus. APIP is thought to bind to the CARD domain of APAF1 preventing procaspase-9 recruitment to the apoptosome (Cho DH et al., 2004; Cao G et al., 2004; Kang W et al. 2014). Moreover, during hypoxic conditions, APIP may also induce sustained activation of AKT and ERK1/2 kinases, which directly phosphorylate procaspase-9 to inhibit its activation in the apoptosome (Cho DH et al., 2007).
Where:
  APAF1:ATP:CYCS heptamer:CASP9 = complex of 7 APAF1:ATP:CYCS, 4 CASP9(1-416)
  APAF1:ATP:CYCS = complex of APAF1:ATP, CYCS
  APAF1:ATP = complex of ATP, APAF1
  APAF1:CYCS:ATP:APIP = complex of APIP, APAF1:ATP:CYCS heptamer:CASP9
Evidence (PubMed): 15262985, 24367089, 17086211, 15240811
Follows, from another pathway: CYCS:APAF1 binds procaspase-9

Reaction 5: APAF1 binds AVEN
Equation: APAF1:ADP + AVEN => APAF1:AVEN
Location: cytosol
The binding of AVEN to apoptotic protease activating factor 1 (APAF1) is thought to interfere with the ability of APAF1 to self-associate during apoptosome assembly (Chau BN et al. 2000). The anti-apoptotic function of AVEN may require the proteolytic removal of the inhibitory N-terminus of AVEN (Melzer IM et al. 2012).
Where:
  APAF1:ADP = complex of ADP, APAF1
  APAF1:AVEN = complex of APAF1:ADP, AVEN
Evidence (PubMed): 10949025, 22388353

Reaction 6: CASP9 is phosphorylated at T412
Equation: APAF1:ATP:CYCS heptamer:CASP9 + ATP => APAF1:ATP:CYCS heptamer:p-T412-CASP9 + ADP
Location: cytosol
Catalyst: p-ERK dimer, protein serine/threonine kinase activity (EC 2.7.11.-)
Phosphorylation of caspase 9 (CASP9) may contribute to the suppression of apoptosis. A major inhibitory phosphorylation site in CASP9 is Thr412, which forms part of a Thr‑Pro motif (Allan LA & Clarke PR 2007; Martin MC et al. 2008). This motif is targeted by multiple proline‑directed kinases such as ERK1/2 in response to extracellular growth/survival signals or CDK1‑cyclin B1 during mitosis (Allan LA et al. 2003; Allan LA & Clarke PR 2007; Martin MC et al. 2008). Thr412 is also phosphorylated by DYRK1A, which regulates apoptosis during development (Seifert A et al. 2008).
Where:
  APAF1:ATP:CYCS heptamer:p-T412-CASP9 = complex of 7 APAF1:ATP:CYCS, 4 p-T412-CASP9(1-416)
  p-T412-CASP9(1-416): with O-phospho-L-threonine at 412
  p-ERK dimer = any of phospho-ERK-1 dimer, p-T185,Y187 MAPK1 dimer
  phospho-ERK-1 dimer = complex of 2 p-T202,Y204-MAPK3
  p-T202,Y204-MAPK3: with O-phospho-L-threonine at 202, O4'-phospho-L-tyrosine at 204
  p-T185,Y187 MAPK1 dimer = complex of 2 p-T185,Y187-MAPK1
  p-T185,Y187-MAPK1: with O-phospho-L-threonine at 185, O4'-phospho-L-tyrosine at 187
Evidence (PubMed): 12792650, 18083711, 19016842, 17466630

Participating genes (11): APAF1, APIP, AVEN, CARD8, CASP9, CYCS, DIABLO, MAPK1, MAPK3, UACA, XIAP

Pathway: Regulation of the apoptosome activity
Reactome R-HSA-9627069

Parent pathway: Formation of apoptosome

Apoptosis is a controlled process of cell death, which must be tightly regulated to ensure that potentially dangerous cells are efficiently removed, while cells that are transiently stressed by environmental conditions can recover and survive (Bratton SB & Salvesen GS 2010). Defects in the regulation of apoptosis have been associated with the pathogenesis of disease states such as neurodegeneration and cancer (Favaloro B et al. 2012). The mitochondrial or intrinsic apoptotic pathway is regulated at multiple steps, including apoptosome formation and caspase‑9 activation.
Evidence (PubMed): 20844150, 28192157